Pathway: peptidoglycan biosynthesis
Organism: Salmonella schwarzengrund (strain CVM19633)

Class: Cell wall biogenesis

Member: Phospho-N-acetylmuramoyl-pentapeptide-transferase, gene mraY (SeSA_A0141), UniProt B4TXH5, EC 2.7.8.13
  UDP-N-acetyl-alpha-D-muramoyl-L-alanyl-gamma-D-glutamyl-meso-2,6-diaminopimeloyl-D-alanyl-D-alanine + di-trans,octa-cis-undecaprenyl phosphate = di-trans,octa-cis-undecaprenyl diphospho-N-acetyl-alpha-D-muramoyl-L-alanyl-D-glutamyl-meso-2,6-diaminopimeloyl-D-alanyl-D-alanine + UMP [RHEA:28386]
  Cofactors: Mg(2+)
  Location: Cell inner membrane; Multi-pass membrane protein
  Function: Catalyzes the initial step of the lipid cycle reactions in the biosynthesis of the cell wall peptidoglycan: transfers peptidoglycan precursor phospho-MurNAc-pentapeptide from UDP-MurNAc-pentapeptide onto the lipid carrier undecaprenyl phosphate, yielding undecaprenyl-pyrophosphoryl-MurNAc-pentapeptide, known as lipid I.
  Evidence for the pathway: by sequence model
Member: Biosynthetic peptidoglycan transglycosylase, gene mtgA (SeSA_A3518), UniProt B4TWH8, EC 2.4.99.28
  [GlcNAc-(1->4)-Mur2Ac(oyl-L-Ala-gamma-D-Glu-L-Lys-D-Ala-D-Ala)](n)-di-trans,octa-cis-undecaprenyl diphosphate + beta-D-GlcNAc-(1->4)-Mur2Ac(oyl-L-Ala-gamma-D-Glu-L-Lys-D-Ala-D-Ala)-di-trans,octa-cis-undecaprenyl diphosphate = [GlcNAc-(1->4)-Mur2Ac(oyl-L-Ala-gamma-D-Glu-L-Lys-D-Ala-D-Ala)](n+1)-di-trans,octa-cis-undecaprenyl diphosphate + di-trans,octa-cis-undecaprenyl diphosphate + H(+) [RHEA:23708]
  Location: Cell inner membrane; Single-pass membrane protein
  Evidence for the pathway: by sequence model
Member: UDP-N-acetylglucosamine 1-carboxyvinyltransferase, gene murA (SeSA_A3499), UniProt B4TWF9, EC 2.5.1.7
  phosphoenolpyruvate + UDP-N-acetyl-alpha-D-glucosamine = UDP-N-acetyl-3-O-(1-carboxyvinyl)-alpha-D-glucosamine + phosphate [RHEA:18681]
  Location: Cytoplasm
  Evidence for the pathway: by sequence model
Member: UDP-N-acetylmuramate--L-alanine ligase, gene murC (SeSA_A0145), UniProt B4TXH9, EC 6.3.2.8
  UDP-N-acetyl-alpha-D-muramate + L-alanine + ATP = UDP-N-acetyl-alpha-D-muramoyl-L-alanine + ADP + phosphate + H(+) [RHEA:23372]
  Location: Cytoplasm
  Function: Cell wall formation.
  Evidence for the pathway: by sequence model
Member: UDP-N-acetylglucosamine--N-acetylmuramyl-(pentapeptide) pyrophosphoryl-undecaprenol N-acetylglucosamine transferase, gene murG (SeSA_A0144), UniProt B4TXH8, EC 2.4.1.227
  di-trans,octa-cis-undecaprenyl diphospho-N-acetyl-alpha-D-muramoyl-L-alanyl-D-glutamyl-meso-2,6-diaminopimeloyl-D-alanyl-D-alanine + UDP-N-acetyl-alpha-D-glucosamine = di-trans,octa-cis-undecaprenyl diphospho-[N-acetyl-alpha-D-glucosaminyl-(1->4)]-N-acetyl-alpha-D-muramoyl-L-alanyl-D-glutamyl-meso-2,6-diaminopimeloyl-D-alanyl-D-alanine + UDP + H(+) [RHEA:31227]
  Location: Cell inner membrane; Peripheral membrane protein; Cytoplasmic side
  Function: Cell wall formation. Catalyzes the transfer of a GlcNAc subunit on undecaprenyl-pyrophosphoryl-MurNAc-pentapeptide (lipid intermediate I) to form undecaprenyl-pyrophosphoryl-MurNAc-(pentapeptide)GlcNAc (lipid intermediate II).
  Evidence for the pathway: by sequence model
